cis-4-Hydroxy-D-proline
KEGG compound C03440

Properties:
Formula: C5H9NO3
Exact mass: 131.0582
Mol weight: 131.13

Reactions:
Hydroxyproline <=> cis-4-Hydroxy-D-proline (R03296, EC 5.1.1.8)
cis-4-Hydroxy-D-proline + Oxygen <=> 1-Pyrroline-4-hydroxy-2-carboxylate + Hydrogen peroxide (R04221, EC 1.4.3.3)
cis-4-Hydroxy-D-proline + Acceptor <=> 1-Pyrroline-4-hydroxy-2-carboxylate + Reduced acceptor (R11428, EC 1.5.99.-)

Pathways:
D-Amino acid metabolism (map00470)
Metabolic pathways (map01100)

Modules:
Hydroxyproline degradation, trans-4-hydroxy-L-proline => 2-oxoglutarate (M00948)

Cross-references:
CAS: 2584-71-6
PubChem: 6264
ChEBI: 16231
PDB-CCD: UYA[PDBj]
J-GLOBAL: J192.095B
